Mucor circinelloides: a model organism for oleaginous fungi and its potential applications in bioactive lipid production
Mucor circinelloides: a model organism for oleaginous fungi and its potential applications in bioactive lipid production. Abu Bakr Ahmad Fazili, et al. Microb Cell Fact. 2022;21:29. PMC8883733, F2

This picture demonstrates different pathways of carbon and lipid metabolism such as glycolysis, pentose phosphate pathway, TAG biosynthesis, transhydrogenase cycle, TCA cycle, fatty acid biosynthesis, fatty acid beta oxidation, carotenoid and steroid biosynthesis. Substrates have been abbreviated and enzymes have been numbered. Abbreviations of substrates, transporters and pathways are provided in Additional file : Table S1. List of numbers denoting different enzymes is provide in Additional file : Table S2

Text mining of the figure suggests these Homo sapiens genes: ACY1, MAL, CIT, KLHL27
